# Halichondrin B
KEGG compound C16791

Properties
Formula: C60H86O19
Exact mass: 1110.5763
Mol weight: 1111.31

Cross-references
CAS: 103614-76-2
PubChem: 96023315
NIKKAJI: J1.053.507G
